Organism: Homo sapiens

Regulation collected from pathway and interaction resources:
1. BIRC6+RPS27A complex activates [this gene product] [SIGNOR; PMID 34199813]
2. BIRC6+UBA52 complex activates [this gene product] [SIGNOR; PMID 34199813]
3. BIRC6+UBB complex activates [this gene product] [SIGNOR; PMID 34199813]
4. BIRC6+UBC complex activates [this gene product] [SIGNOR; PMID 34199813]
5. BMPR2 (Bone morphogenetic protein receptor type-2) acts on [this gene product] [HPRD, PhosphoPoint; PMID 15188402]
6. RPS27A+UBE2A complex activates [this gene product] [SIGNOR; PMID 34199813]
7. RPS27A+UBE2B complex activates [this gene product] [SIGNOR; PMID 34199813]
8. RPS27A+UBE2C complex activates [this gene product] [SIGNOR; PMID 34199813]
9. RPS27A+UBE2D1 complex activates [this gene product] [SIGNOR; PMID 34199813]
10. RPS27A+UBE2D2 complex activates [this gene product] [SIGNOR; PMID 34199813]
11. RPS27A+UBE2D3 complex activates [this gene product] [SIGNOR; PMID 34199813]
12. RPS27A+UBE2D4 complex activates [this gene product] [SIGNOR; PMID 34199813]
13. RPS27A+UBE2E1 complex activates [this gene product] [SIGNOR; PMID 34199813]
14. RPS27A+UBE2E2 complex activates [this gene product] [SIGNOR; PMID 34199813]
15. RPS27A+UBE2E3 complex activates [this gene product] [SIGNOR; PMID 34199813]
16. RPS27A+UBE2G1 complex activates [this gene product] [SIGNOR; PMID 34199813]
17. RPS27A+UBE2G2 complex activates [this gene product] [SIGNOR; PMID 34199813]
18. RPS27A+UBE2H complex activates [this gene product] [SIGNOR; PMID 34199813]
19. RPS27A+UBE2I complex activates [this gene product] [SIGNOR; PMID 34199813]
20. RPS27A+UBE2J1 complex activates [this gene product] [SIGNOR; PMID 34199813]
21. RPS27A+UBE2J2 complex activates [this gene product] [SIGNOR; PMID 34199813]
22. RPS27A+UBE2K complex activates [this gene product] [SIGNOR; PMID 34199813]
23. RPS27A+UBE2L3 complex activates [this gene product] [SIGNOR; PMID 34199813]
24. RPS27A+UBE2L5 complex activates [this gene product] [SIGNOR; PMID 34199813]
25. RPS27A+UBE2L6 complex activates [this gene product] [SIGNOR; PMID 34199813]
26. RPS27A+UBE2M complex activates [this gene product] [SIGNOR; PMID 34199813]
27. RPS27A+UBE2N complex activates [this gene product] [SIGNOR; PMID 34199813]
28. RPS27A+UBE2NL complex activates [this gene product] [SIGNOR; PMID 34199813]
29. RPS27A+UBE2Q1 complex activates [this gene product] [SIGNOR; PMID 34199813]
30. RPS27A+UBE2Q2 complex activates [this gene product] [SIGNOR; PMID 34199813]
31. RPS27A+UBE2R2 complex activates [this gene product] [SIGNOR; PMID 34199813]
32. RPS27A+UBE2S complex activates [this gene product] [SIGNOR; PMID 34199813]
33. RPS27A+UBE2T complex activates [this gene product] [SIGNOR; PMID 34199813]
34. RPS27A+UBE2U complex activates [this gene product] [SIGNOR; PMID 34199813]
35. RPS27A+UBE2V1 complex activates [this gene product] [SIGNOR; PMID 34199813]
36. RPS27A+UBE2V2 complex activates [this gene product] [SIGNOR; PMID 34199813]
37. RPS27A+UBE2W complex activates [this gene product] [SIGNOR; PMID 34199813]
38. RPS27A+UBE2Z complex activates [this gene product] [SIGNOR; PMID 34199813]
39. UBA52+UBE2A complex activates [this gene product] [SIGNOR; PMID 34199813]
40. UBA52+UBE2B complex activates [this gene product] [SIGNOR; PMID 34199813]
41. UBA52+UBE2C complex activates [this gene product] [SIGNOR; PMID 34199813]
42. UBA52+UBE2D1 complex activates [this gene product] [SIGNOR; PMID 34199813]
43. UBA52+UBE2D2 complex activates [this gene product] [SIGNOR; PMID 34199813]
44. UBA52+UBE2D3 complex activates [this gene product] [SIGNOR; PMID 34199813]
45. UBA52+UBE2D4 complex activates [this gene product] [SIGNOR; PMID 34199813]
46. UBA52+UBE2E1 complex activates [this gene product] [SIGNOR; PMID 34199813]
47. UBA52+UBE2E2 complex activates [this gene product] [SIGNOR; PMID 34199813]
48. UBA52+UBE2E3 complex activates [this gene product] [SIGNOR; PMID 34199813]
49. UBA52+UBE2G1 complex activates [this gene product] [SIGNOR; PMID 34199813]
50. UBA52+UBE2G2 complex activates [this gene product] [SIGNOR; PMID 34199813]
51. UBA52+UBE2H complex activates [this gene product] [SIGNOR; PMID 34199813]
52. UBA52+UBE2I complex activates [this gene product] [SIGNOR; PMID 34199813]
53. UBA52+UBE2J1 complex activates [this gene product] [SIGNOR; PMID 34199813]
54. UBA52+UBE2J2 complex activates [this gene product] [SIGNOR; PMID 34199813]
55. UBA52+UBE2K complex activates [this gene product] [SIGNOR; PMID 34199813]
56. UBA52+UBE2L3 complex activates [this gene product] [SIGNOR; PMID 34199813]
57. UBA52+UBE2L5 complex activates [this gene product] [SIGNOR; PMID 34199813]
58. UBA52+UBE2L6 complex activates [this gene product] [SIGNOR; PMID 34199813]
59. UBA52+UBE2M complex activates [this gene product] [SIGNOR; PMID 34199813]
60. UBA52+UBE2N complex activates [this gene product] [SIGNOR; PMID 34199813]
61. UBA52+UBE2NL complex activates [this gene product] [SIGNOR; PMID 34199813]
62. UBA52+UBE2Q1 complex activates [this gene product] [SIGNOR; PMID 34199813]
63. UBA52+UBE2Q2 complex activates [this gene product] [SIGNOR; PMID 34199813]
64. UBA52+UBE2R2 complex activates [this gene product] [SIGNOR; PMID 34199813]
65. UBA52+UBE2S complex activates [this gene product] [SIGNOR; PMID 34199813]
66. UBA52+UBE2T complex activates [this gene product] [SIGNOR; PMID 34199813]
67. UBA52+UBE2U complex activates [this gene product] [SIGNOR; PMID 34199813]
68. UBA52+UBE2V1 complex activates [this gene product] [SIGNOR; PMID 34199813]
69. UBA52+UBE2V2 complex activates [this gene product] [SIGNOR; PMID 34199813]
70. UBA52+UBE2W complex activates [this gene product] [SIGNOR; PMID 34199813]
71. UBA52+UBE2Z complex activates [this gene product] [SIGNOR; PMID 34199813]
72. UBB+UBE2A complex activates [this gene product] [SIGNOR; PMID 34199813]
73. UBB+UBE2B complex activates [this gene product] [SIGNOR; PMID 34199813]
74. UBB+UBE2C complex activates [this gene product] [SIGNOR; PMID 34199813]
75. UBB+UBE2D1 complex activates [this gene product] [SIGNOR; PMID 34199813]
76. UBB+UBE2D2 complex activates [this gene product] [SIGNOR; PMID 34199813]
77. UBB+UBE2D3 complex activates [this gene product] [SIGNOR; PMID 34199813]
78. UBB+UBE2D4 complex activates [this gene product] [SIGNOR; PMID 34199813]
79. UBB+UBE2E1 complex activates [this gene product] [SIGNOR; PMID 34199813]
80. UBB+UBE2E2 complex activates [this gene product] [SIGNOR; PMID 34199813]
81. UBB+UBE2E3 complex activates [this gene product] [SIGNOR; PMID 34199813]
82. UBB+UBE2G1 complex activates [this gene product] [SIGNOR; PMID 34199813]
83. UBB+UBE2G2 complex activates [this gene product] [SIGNOR; PMID 34199813]
84. UBB+UBE2H complex activates [this gene product] [SIGNOR; PMID 34199813]
85. UBB+UBE2I complex activates [this gene product] [SIGNOR; PMID 34199813]
86. UBB+UBE2J1 complex activates [this gene product] [SIGNOR; PMID 34199813]
87. UBB+UBE2J2 complex activates [this gene product] [SIGNOR; PMID 34199813]
88. UBB+UBE2K complex activates [this gene product] [SIGNOR; PMID 34199813]
89. UBB+UBE2L3 complex activates [this gene product] [SIGNOR; PMID 34199813]
90. UBB+UBE2L5 complex activates [this gene product] [SIGNOR; PMID 34199813]
91. UBB+UBE2L6 complex activates [this gene product] [SIGNOR; PMID 34199813]
92. UBB+UBE2M complex activates [this gene product] [SIGNOR; PMID 34199813]
93. UBB+UBE2N complex activates [this gene product] [SIGNOR; PMID 34199813]
94. UBB+UBE2NL complex activates [this gene product] [SIGNOR; PMID 34199813]
95. UBB+UBE2Q1 complex activates [this gene product] [SIGNOR; PMID 34199813]
96. UBB+UBE2Q2 complex activates [this gene product] [SIGNOR; PMID 34199813]
97. UBB+UBE2R2 complex activates [this gene product] [SIGNOR; PMID 34199813]
98. UBB+UBE2S complex activates [this gene product] [SIGNOR; PMID 34199813]
99. UBB+UBE2T complex activates [this gene product] [SIGNOR; PMID 34199813]
100. UBB+UBE2U complex activates [this gene product] [SIGNOR; PMID 34199813]
101. UBB+UBE2V1 complex activates [this gene product] [SIGNOR; PMID 34199813]
102. UBB+UBE2V2 complex activates [this gene product] [SIGNOR; PMID 34199813]
103. UBB+UBE2W complex activates [this gene product] [SIGNOR; PMID 34199813]
104. UBB+UBE2Z complex activates [this gene product] [SIGNOR; PMID 34199813]
105. UBC+UBE2A complex activates [this gene product] [SIGNOR; PMID 34199813]
106. UBC+UBE2B complex activates [this gene product] [SIGNOR; PMID 34199813]
107. UBC+UBE2C complex activates [this gene product] [SIGNOR; PMID 34199813]
108. UBC+UBE2D1 complex activates [this gene product] [SIGNOR; PMID 34199813]
109. UBC+UBE2D2 complex activates [this gene product] [SIGNOR; PMID 34199813]
110. UBC+UBE2D3 complex activates [this gene product] [SIGNOR; PMID 34199813]
111. UBC+UBE2D4 complex activates [this gene product] [SIGNOR; PMID 34199813]
112. UBC+UBE2E1 complex activates [this gene product] [SIGNOR; PMID 34199813]
113. UBC+UBE2E2 complex activates [this gene product] [SIGNOR; PMID 34199813]
114. UBC+UBE2E3 complex activates [this gene product] [SIGNOR; PMID 34199813]
115. UBC+UBE2G1 complex activates [this gene product] [SIGNOR; PMID 34199813]
116. UBC+UBE2G2 complex activates [this gene product] [SIGNOR; PMID 34199813]
117. UBC+UBE2H complex activates [this gene product] [SIGNOR; PMID 34199813]
118. UBC+UBE2I complex activates [this gene product] [SIGNOR; PMID 34199813]
119. UBC+UBE2J1 complex activates [this gene product] [SIGNOR; PMID 34199813]
120. UBC+UBE2J2 complex activates [this gene product] [SIGNOR; PMID 34199813]
121. UBC+UBE2K complex activates [this gene product] [SIGNOR; PMID 34199813]
122. UBC+UBE2L3 complex activates [this gene product] [SIGNOR; PMID 34199813]
123. UBC+UBE2L5 complex activates [this gene product] [SIGNOR; PMID 34199813]
124. UBC+UBE2L6 complex activates [this gene product] [SIGNOR; PMID 34199813]
125. UBC+UBE2M complex activates [this gene product] [SIGNOR; PMID 34199813]
126. UBC+UBE2N complex activates [this gene product] [SIGNOR; PMID 34199813]
127. UBC+UBE2NL complex activates [this gene product] [SIGNOR; PMID 34199813]
128. UBC+UBE2Q1 complex activates [this gene product] [SIGNOR; PMID 34199813]
129. UBC+UBE2Q2 complex activates [this gene product] [SIGNOR; PMID 34199813]
130. UBC+UBE2R2 complex activates [this gene product] [SIGNOR; PMID 34199813]
131. UBC+UBE2S complex activates [this gene product] [SIGNOR; PMID 34199813]
132. UBC+UBE2T complex activates [this gene product] [SIGNOR; PMID 34199813]
133. UBC+UBE2U complex activates [this gene product] [SIGNOR; PMID 34199813]
134. UBC+UBE2V1 complex activates [this gene product] [SIGNOR; PMID 34199813]
135. UBC+UBE2V2 complex activates [this gene product] [SIGNOR; PMID 34199813]
136. UBC+UBE2W complex activates [this gene product] [SIGNOR; PMID 34199813]
137. UBC+UBE2Z complex activates [this gene product] [SIGNOR; PMID 34199813]
138. UBE2D2 (Ubiquitin-conjugating enzyme E2 D2) activates [this gene product] [SIGNOR; PMID 17576800]
139. AR (Androgen receptor) regulates transcription of [this gene product] [ARACNe-GTEx, HTRIdb, ReMap, DoRothEA confidence C; PMID 20610535]
140. Small molecules without a cited paper, each acts on [this gene product]: 60838 [CancerDrugsDB]

Intercellular roles and location: intracellular

Target: PDZRN3
Identifier: Q9UPQ7
Protein name: E3 ubiquitin-protein ligase PDZRN3